MNXR142792: Dolichyl-diphosphooligosaccharide:protein-L-asparagine oligopolysaccharidotransferase (uterus)

Reaction: 10 Protein asparagine (MNXM145923) + (alpha-D-Glucosyl)3-(alpha-D-mannosyl)8-beta-D-mannosyl-diacetylchitobiosyldiphosphodolichol, human uterine homolog (MNXM9442) = 10 (alpha-D-Glucosyl)3-(alpha-D-mannosyl)8-beta-D-mannosyl-diacetylchitobiosyl-L-asparagine (protein) (MNXM6013) + Dolichol diphosphate, human uterine homolog (MNXM726931)
Not balanced or not checked.
Compounds:
- Protein asparagine (MNXM145923; keggC:C03021), C5H7N3O3*2, charge 0, SMILES [*]NC(=O)[C@H](CC(N)=O)NC([*])=O
- (alpha-D-Glucosyl)3-(alpha-D-mannosyl)8-beta-D-mannosyl-diacetylchitobiosyldiphosphodolichol, human uterine homolog (MNXM9442; biggM:g3m8mpdol_U)
- (alpha-D-Glucosyl)3-(alpha-D-mannosyl)8-beta-D-mannosyl-diacetylchitobiosyl-L-asparagine (protein) (MNXM6013; biggM:g3m8masn)
- Dolichol diphosphate, human uterine homolog (MNXM726931; biggM:doldp_U), C25H43O7P2, charge -3, SMILES CC(C)=CCC/C(C)=C/CC/C(C)=C/CC/C(C)=C\CCC(C)CCOP(=O)([O-])OP(=O)([O-])[O-]

The same reaction in each source database:
- BiGG DOLASNT_Uer (Dolichyl-diphosphooligosaccharide:protein-L-asparagine oligopolysaccharidotransferase (uterus)): H+ + 0.1 Dolichol diphosphate, human uterine homolog + (alpha-D-Glucosyl)3-(alpha-D-mannosyl)8-beta-D-mannosyl-diacetylchitobiosyl-L-asparagine (protein) = Asn  X  Ser FSLASH Thr l + 0.1 (alpha-D-Glucosyl)3-(alpha-D-mannosyl)8-beta-D-mannosyl-diacetylchitobiosyldiphosphodolichol, human uterine homolog
